# sorting nexin-16
KEGG ortholog K17928
Symbol: SNX16

[Functional classification]
KEGG Orthology (KO) > Brite Hierarchies > Protein families: signaling and cellular processes > Domain-containing proteins not elsewhere classified
Domain-containing proteins not elsewhere classified > Phox homology (PX) domain-containing proteins > Sorting nexins

[Genes in model organisms]
Homo sapiens (human): SNX16
Mus musculus (house mouse): Snx16
Drosophila melanogaster (fruit fly): Snx16
Rattus norvegicus (rat): Snx16
Danio rerio (zebrafish): snx16

[Cross-references]
COG: COG5391

[References]
Hanson BJ and Hong W. Evidence for a role of SNX16 in regulating traffic between the early and later endosomal compartments. J Biol Chem 278:34617-30 (2003) PMID:12813048
